Cofactor and Prosthetic Group Biosynthesis in Salmonella enterica subsp. enterica serovar Typhimurium str. LT2
Subsystem of STM_v1_0, a genome-scale metabolic model of Salmonella enterica subsp. enterica serovar Typhimurium str. LT2. It holds 183 reactions and 157 genes.

1. Acyl-carrier protein synthase (ACPS1), EC 2.7.8.7
   Apoprotein + CoA => Acyl carrier protein + H+ + Adenosine 3',5'-bisphosphate  (cytosol)
   Genes: acpS or acpT

2. 4-amino-4-deoxychorismate synthase (ADCS), EC 2.6.1.85
   Chorismate + L-Glutamine => 4-amino-4-deoxychorismate + L-Glutamate  (cytosol)
   Genes: pabA and pabB

3. 4-aminobenzoate synthase (ADCL), EC 4.1.3.38
   4-amino-4-deoxychorismate => 4-Aminobenzoate + H+ + Pyruvate  (cytosol)
   Genes: pabC

4. Dihydropteroate synthase (DHPS2), EC 2.5.1.15
   4-Aminobenzoate + 6-hydroxymethyl-dihydropterin pyrophosphate => Dihydropteroate + Diphosphate  (cytosol)
   Genes: folP

5. Dihydrofolate synthase (DHFS), EC 6.3.2.12, 6.3.2.17
   ATP + Dihydropteroate + L-Glutamate => ADP + 7,8-Dihydrofolate + H+ + Phosphate  (cytosol)
   Genes: folC

6. Dihydrofolate reductase (DHFR), EC 1.5.1.3
   7,8-Dihydrofolate + H+ + NADPH <=> NADP+ + 5,6,7,8-Tetrahydrofolate  (cytosol)
   Genes: folA

7. 1-deoxy-D-xylulose 5-phosphate synthase (DXPS), EC 2.2.1.7
   Glyceraldehyde 3-phosphate + H+ + Pyruvate => CO2 + 1-deoxy-D-xylulose 5-phosphate  (cytosol)
   Genes: dxs

8. 1-deoxy-D-xylulose reductoisomerase (DXPRIi), EC 1.1.1.267
   1-deoxy-D-xylulose 5-phosphate + H+ + NADPH => 2-C-methyl-D-erythritol 4-phosphate + NADP+  (cytosol)
   Genes: dxr

9. 2-C-methyl-D-erythritol 4-phosphate cytidylyltransferase (MEPCT), EC 2.7.7.60
   2-C-methyl-D-erythritol 4-phosphate + CTP + H+ => 4-(cytidine 5'-diphospho)-2-C-methyl-D-erythritol + Diphosphate  (cytosol)
   Genes: ispD

10. 4-(cytidine 5'-diphospho)-2-C-methyl-D-erythritol kinase (CDPMEK), EC 2.7.1.148
   4-(cytidine 5'-diphospho)-2-C-methyl-D-erythritol + ATP => 2-phospho-4-(cytidine 5'-diphospho)-2-C-methyl-D-erythritol + ADP + H+  (cytosol)
   Genes: ipk

11. 2-C-methyl-D-erythritol 2,4-cyclodiphosphate synthase (MECDPS), EC 4.6.1.12
   2-phospho-4-(cytidine 5'-diphospho)-2-C-methyl-D-erythritol => 2-C-methyl-D-erythritol 2,4-cyclodiphosphate + CMP  (cytosol)
   Genes: ispF

12. 2C-methyl-D-erythritol 2,4 cyclodiphosphate dehydratase (MECDPDH2)
   2-C-methyl-D-erythritol 2,4-cyclodiphosphate + NADH => 1-hydroxy-2-methyl-2-(E)-butenyl 4-diphosphate + H2O + NAD+  (cytosol)
   Genes: gcpE

13. 1-hydroxy-2-methyl-2-(E)-butenyl 4-diphosphate reductase (dmpp) (DMPPS), EC 1.17.1.2
   1-hydroxy-2-methyl-2-(E)-butenyl 4-diphosphate + H+ + NADH => Dimethylallyl diphosphate + H2O + NAD+  (cytosol)
   Genes: lytB

14. Dimethylallyltranstransferase (DMATT), EC 2.5.1.1
   Dimethylallyl diphosphate + Isopentenyl diphosphate => Geranyl diphosphate + Diphosphate  (cytosol)
   Genes: ispA

15. Geranyltranstransferase (GRTT), EC 2.5.1.10
   Geranyl diphosphate + Isopentenyl diphosphate => Farnesyl diphosphate + Diphosphate  (cytosol)
   Genes: ispA

16. Heme O synthase (HEMEOS), EC 2.5.1.-
   Farnesyl diphosphate + H2O + Protoheme => Heme O + Diphosphate  (cytosol)
   Genes: cyoE

17. Octaprenyl pyrophosphate synthase (OCTDPS), EC 2.5.1.90
   Farnesyl diphosphate + 5 Isopentenyl diphosphate => All-trans-Octaprenyl diphosphate + 5 Diphosphate  (cytosol)
   Genes: ispB

18. 1,4-dihydroxy-2-naphthoate octaprenyltransferase (DHNAOT4), EC 2.5.1.74
   1,4-Dihydroxy-2-naphthoate + H+ + All-trans-Octaprenyl diphosphate => 2-Demethylmenaquinol 8 + CO2 + Diphosphate  (cytosol)
   Genes: menA

19. S-adenosylmethione:2-demthylmenaquinole methyltransferase (menaquinone 8) (AMMQLT8), EC 2.1.1.163
   2-Demethylmenaquinol 8 + S-Adenosyl-L-methionine => S-Adenosyl-L-homocysteine + H+ + Menaquinol 8  (cytosol)
   Genes: ubiE

20. Hydroxybenzoate octaprenyltransferase (HBZOPT), EC 2.5.1.39
   4-Hydroxybenzoate + All-trans-Octaprenyl diphosphate => 3-Octaprenyl-4-hydroxybenzoate + Diphosphate  (cytosol)
   Genes: ubiA

21. Octaprenyl-hydroxybenzoate decarboxylase (OPHBDC), EC 4.1.1.98
   3-Octaprenyl-4-hydroxybenzoate + H+ => 2-Octaprenylphenol + CO2  (cytosol)
   Genes: yigC or ubiX

22. 2-Octaprenylphenol hydroxylase (OPHHX)
   2-Octaprenylphenol + 0.5 O2 => 2-Octaprenyl-6-hydroxyphenol  (cytosol)
   Genes: aarF

23. 2-octaprenyl-6-hydroxyphenol methylase (OHPHM), EC 2.1.1.222
   2-Octaprenyl-6-hydroxyphenol + S-Adenosyl-L-methionine => 2-Octaprenyl-6-methoxyphenol + S-Adenosyl-L-homocysteine + H+  (cytosol)
   Genes: ubiG

24. 2-octaprenyl-6-methoxyphenol hydroxylase (OMPHHX)
   2-Octaprenyl-6-methoxyphenol + 0.5 O2 => 2-Octaprenyl-6-methoxy-1,4-benzoquinol  (cytosol)
   Genes: ubiH

25. 2-Octaprenyl-6-methoxy-benzoquinol methylase (OMBZLM), EC 2.1.1.201
   2-Octaprenyl-6-methoxy-1,4-benzoquinol + S-Adenosyl-L-methionine => 2-Octaprenyl-3-methyl-6-methoxy- 1,4-benzoquinol + S-Adenosyl-L-homocysteine + H+  (cytosol)
   Genes: ubiE

26. 2-Octaprenyl-3-methyl-6-methoxy-1,4-benzoquinol hydroxylase (OMMBLHX)
   2-Octaprenyl-3-methyl-6-methoxy- 1,4-benzoquinol + 0.5 O2 => 2-Octaprenyl-3-methyl-5-hydroxy-6-methoxy-1,4-benzoquinol  (cytosol)
   Genes: ubiF

27. 3-Dimethylubiquinonol 3-methyltransferase (DMQMT), EC 2.1.1.64
   2-Octaprenyl-3-methyl-5-hydroxy-6-methoxy-1,4-benzoquinol + S-Adenosyl-L-methionine => S-Adenosyl-L-homocysteine + H+ + Ubiquinol-8  (cytosol)
   Genes: ubiG

28. 2-Octaprenyl-3-methyl-6-methoxy-1,4-benzoquinol hydroxylase (anaerobic) (OMMBLHX3)
   2-Octaprenyl-3-methyl-6-methoxy- 1,4-benzoquinol + 2 ATP + 3 H2O + NAD+ => 2-Octaprenyl-3-methyl-5-hydroxy-6-methoxy-1,4-benzoquinol + 2 ADP + 3 H+ + NADH + 2 Phosphate  (cytosol)

29. 2-octaprenyl-6-methoxyphenol hydroxylase (anaerobic) (OMPHHX3)
   2-Octaprenyl-6-methoxyphenol + 2 ATP + 3 H2O + NAD+ => 2-Octaprenyl-6-methoxy-1,4-benzoquinol + 2 ADP + 3 H+ + NADH + 2 Phosphate  (cytosol)

30. 2-Octaprenylphenol hydroxylase (anaerobic) (OPHHX3)
   2-Octaprenylphenol + 2 ATP + 3 H2O + NAD+ => 2-Octaprenyl-6-hydroxyphenol + 2 ADP + 3 H+ + NADH + 2 Phosphate  (cytosol)

31. Undecaprenyl diphosphate synthase (UDCPDPS), EC 2.5.1.31
   Farnesyl diphosphate + 8 Isopentenyl diphosphate => 8 Diphosphate + Undecaprenyl diphosphate  (cytosol)
   Genes: uppS

32. Isopentenyl-diphosphate D-isomerase (IPDDI), EC 5.3.3.2
   Isopentenyl diphosphate <=> Dimethylallyl diphosphate  (cytosol)
   Genes: idi

33. 1-hydroxy-2-methyl-2-(E)-butenyl 4-diphosphate reductase (ipdp) (IPDPS), EC 1.17.1.2
   1-hydroxy-2-methyl-2-(E)-butenyl 4-diphosphate + H+ + NADH => H2O + Isopentenyl diphosphate + NAD+  (cytosol)
   Genes: lytB

34. Pyridoxine 5'-phosphate synthase (PDX5PS)
   1-deoxy-D-xylulose 5-phosphate + NAD+ + O-Phospho-4-hydroxy-L-threonine => CO2 + 2 H2O + H+ + NADH + Pyridoxine 5'-phosphate + Phosphate  (cytosol)
   Genes: (pdxA or STM0163) and pdxJ

35. Pyridoxine 5'-phosphate oxidase (anaerboic (PDX5PO2)
   NAD+ + Pyridoxine 5'-phosphate => H+ + NADH + Pyridoxal 5'-phosphate  (cytosol)

36. D-alanine transaminase (ALATA_D2)
   D-Alanine + Pyridoxal 5'-phosphate => Pyridoxamine 5'-phosphate + Pyruvate  (cytosol)
   Genes: glyA or ltaA

37. Hypothetical enyme (HYPOE), EC 3.1.3.74
   H2O + Pyridoxamine 5'-phosphate => Phosphate + Pyridoxamine  (cytosol)

38. Pyridoxamine kinase (PYDAMK), EC 2.7.1.35
   ATP + Pyridoxamine => ADP + H+ + Pyridoxamine 5'-phosphate  (cytosol)
   Genes: pdxK

39. Pyridoxamine 5'-phosphate oxidase (PYAM5PO), EC 1.4.3.5
   H2O + O2 + Pyridoxamine 5'-phosphate => Hydrogen peroxide + Ammonium + Pyridoxal 5'-phosphate  (cytosol)
   Genes: pdxH

40. Alanine transaminase (ALATA_L2)
   L-Alanine + Pyridoxal 5'-phosphate => Pyridoxamine 5'-phosphate + Pyruvate  (cytosol)
   Genes: ltaA or glyA

41. Pyridoxal 5-phosphate phosphatase (PYDXPP), EC 3.1.3.74
   H2O + Pyridoxal 5'-phosphate => Phosphate + Pyridoxal  (cytosol)

42. Pyridoxal kinase (PYDXK), EC 2.7.1.35
   ATP + Pyridoxal => ADP + H+ + Pyridoxal 5'-phosphate  (cytosol)
   Genes: pdxK or pdxY

43. Pyridoxine 5'-phosphate oxidase (PDX5POi), EC 1.4.3.5
   O2 + Pyridoxine 5'-phosphate => Hydrogen peroxide + Pyridoxal 5'-phosphate  (cytosol)
   Genes: pdxH

44. Pyridoxine 5-phosphate phosphatase (PDXPP), EC 3.1.3.74
   H2O + Pyridoxine 5'-phosphate => Phosphate + Pyridoxine  (cytosol)

45. Pyridoxine kinase (PYDXNK), EC 2.7.1.35
   ATP + Pyridoxine => ADP + H+ + Pyridoxine 5'-phosphate  (cytosol)
   Genes: pdxK

46. Thiazole phosphate synthesis (THZPSN)
   ATP + L-Cysteine + 1-deoxy-D-xylulose 5-phosphate + L-Tyrosine => 4-Hydroxy-benzyl alcohol + 4-Methyl-5-(2-phosphoethyl)-thiazole + L-Alanine + AMP + CO2 + H2O + H+ + Diphosphate  (cytosol)
   Genes: nifS and thiF and (thiH and thiG) and thiI and STM4161

47. Thiamine-phosphate diphosphorylase (TMPPP), EC 2.5.1.3
   2-Methyl-4-amino-5-hydroxymethylpyrimidine diphosphate + 4-Methyl-5-(2-phosphoethyl)-thiazole + H+ => Diphosphate + Thiamin monophosphate  (cytosol)
   Genes: thiE

48. Thiamine-phosphate kinase (TMPK), EC 2.7.4.16
   ATP + Thiamin monophosphate => ADP + Thiamine diphosphate  (cytosol)
   Genes: thiL

49. 2-oxoglutarate decarboxylase (OXGDC2), EC 4.1.1.71
   2-Oxoglutarate + H+ + Thiamine diphosphate => CO2 + Succinate semialdehyde-thiamin diphosphate anion  (cytosol)
   Genes: menD

50. 2-succinyl-6-hydroxy-2,4-cyclohexadiene 1-carboxylate synthase (SHCHCS2)
   Isochorismate + Succinate semialdehyde-thiamin diphosphate anion => 2-Succinyl-6-hydroxy-2,4-cyclohexadiene-1-carboxylate + Pyruvate + Thiamine diphosphate  (cytosol)
   Genes: menD

51. O-succinylbenzoate-CoA synthase (SUCBZS), EC 4.2.1.113
   2-Succinyl-6-hydroxy-2,4-cyclohexadiene-1-carboxylate => H2O + O-Succinylbenzoate  (cytosol)
   Genes: menC

52. O-succinylbenzoate-CoA ligase (SUCBZL), EC 6.2.1.26
   ATP + CoA + O-Succinylbenzoate => AMP + Diphosphate + O-Succinylbenzoyl-CoA  (cytosol)
   Genes: menE

53. Naphthoate synthase (NPHS), EC 4.1.3.36
   O-Succinylbenzoyl-CoA => CoA + 1,4-Dihydroxy-2-naphthoate  (cytosol)
   Genes: menB

54. Thiamin pyrophosphatase (TDP), EC 3.6.1.-, 3.6.1.15
   H2O + Thiamine diphosphate => H+ + Phosphate + Thiamin monophosphate  (cytosol)
   Genes: ymfB

55. 8-amino-7-oxononanoate synthase (AOXSr), EC 2.3.1.47
   L-Alanine + H+ + Pimeloyl-CoA <=> 8-Amino-7-oxononanoate + CO2 + CoA  (cytosol)
   Genes: bioF

56. Adenosylmethionine-8-amino-7-oxononanoate transaminase (AMAOTr), EC 2.6.1.62
   8-Amino-7-oxononanoate + S-Adenosyl-L-methionine <=> S-Adenosyl-4-methylthio-2-oxobutanoate + 7,8-Diaminononanoate  (cytosol)
   Genes: bioA

57. Dethiobiotin synthase (DBTS), EC 6.3.3.3
   ATP + CO2 + 7,8-Diaminononanoate => ADP + Dethiobiotin + 3 H+ + Phosphate  (cytosol)
   Genes: bioD or ynfK

58. Biotin synthase (BTS4), EC 2.8.1.6
   S-Adenosyl-L-methionine + Dethiobiotin + Sulfur => Biotin + 5'-Deoxyadenosine + H+ + L-Methionine  (cytosol)
   Genes: bioB

59. 5'-deoxyadenosine nuclosidase (5DOAN)
   5'-Deoxyadenosine + H2O => 5'-deoxyribose + Adenine  (cytosol)
   Genes: pfs

60. Gamma-glutamylcysteine synthetase (GLUCYS), EC 6.3.2.2
   ATP + L-Cysteine + L-Glutamate => ADP + Gamma-L-Glutamyl-L-cysteine + H+ + Phosphate  (cytosol)
   Genes: gshA

61. Glutathione synthetase (GTHS), EC 6.3.2.3
   ATP + Gamma-L-Glutamyl-L-cysteine + Glycine => ADP + Reduced glutathione + H+ + Phosphate  (cytosol)
   Genes: gshB

62. Formaldehyde glutathione ligase (spontaneous) (FALGTHLs), EC 4.4.1.22
   Formaldehyde + Reduced glutathione <=> Hydroxymethylglutathione  (cytosol)
   Genes: none (spontaneous)

63. Formaldehyde dehydrogenase (FALDH2), EC 1.1.1.284
   Hydroxymethylglutathione + NAD+ <=> S-Formylglutathione + H+ + NADH  (cytosol)
   Genes: STM1627

64. S-Formylglutathione hydralase (SFGTHi), EC 3.1.2.12
   S-Formylglutathione + H2O => Formate + Reduced glutathione + H+  (cytosol)
   Genes: yeiG

65. Glutathione oxidoreductase (GTHOr), EC 1.8.1.7
   Oxidized glutathione + H+ + NADPH <=> 2 Reduced glutathione + NADP+  (cytosol)
   Genes: gor

66. Glutamyl-tRNA synthetase (GLUTRS), EC 6.1.1.17, 6.1.1.24
   ATP + L-Glutamate + TRNA (Glu) => AMP + L-Glutamyl-tRNA(Glu) + Diphosphate  (cytosol)
   Genes: gltX

67. Glutamyl-tRNA reductase (GLUTRR), EC 1.2.1.70
   L-Glutamyl-tRNA(Glu) + H+ + NADPH => L-Glutamate 1-semialdehyde + NADP+ + TRNA (Glu)  (cytosol)
   Genes: hemA

68. Glutamate-1-semialdehyde aminotransferase (G1SAT), EC 5.4.3.8
   L-Glutamate 1-semialdehyde <=> 5-Amino-4-oxopentanoate  (cytosol)
   Genes: hemL

69. Porphobilinogen synthase (PPBNGS), EC 4.2.1.24
   2 5-Amino-4-oxopentanoate => 2 H2O + H+ + Porphobilinogen  (cytosol)
   Genes: hemB

70. Hydroxymethylbilane synthase (HMBS), EC 2.5.1.61, 4.3.1.8
   H2O + 4 Porphobilinogen => Hydroxymethylbilane + 4 Ammonium  (cytosol)
   Genes: hemC

71. Uroporphyrinogen-III synthase (UPP3S), EC 4.2.1.75
   Hydroxymethylbilane => H2O + Uroporphyrinogen III  (cytosol)
   Genes: hemD

72. Uroporphyrinogen methyltransferase (UPP3MT), EC 2.1.1.107
   2 S-Adenosyl-L-methionine + Uroporphyrinogen III => 2 S-Adenosyl-L-homocysteine + Dihydrosirohydrochlorin + H+  (cytosol)
   Genes: hemX or cysG

73. Sirohydrochlorin dehydrogenase (NAD) (SHCHD2), EC 1.3.1.76
   Dihydrosirohydrochlorin + NAD+ => H+ + NADH + Sirohydrochlorin  (cytosol)
   Genes: cysG

74. Sirohydrochlorin ferrochelatase (SHCHF), EC 4.99.1.4
   Fe2+ + Sirohydrochlorin => 3 H+ + Siroheme  (cytosol)
   Genes: cysG

75. Sirohydrochlorin cobaltochelatase (DSCLCOCH), EC 4.99.1.3
   Co2+ + Dihydrosirohydrochlorin => Cobalt-precorrin-2 + 2 H+  (cytosol)
   Genes: cbiK or cysG

76. Precorrin-2 C20-methyltransferase (CPC2MT), EC 2.1.1.151
   S-Adenosyl-L-methionine + Cobalt-precorrin-2 => S-Adenosyl-L-homocysteine + Cobalt-precorrin 3 + H+  (cytosol)
   Genes: cbiL

77. Precorrin-3B C17-methyltransferase (CPC3MT), EC 2.1.1.131
   S-Adenosyl-L-methionine + Cobalt-precorrin 3 => S-Adenosyl-L-homocysteine + Cobalt-precorrin 4  (cytosol)
   Genes: cbiH

78. Cobalt precorrin 4 methyltransferase (CODSCL4MT), EC 2.1.1.271
   S-Adenosyl-L-methionine + Cobalt-precorrin 4 => S-Adenosyl-L-homocysteine + Cobalt-precorrin-5a + H+  (cytosol)
   Genes: cbiF

79. Cobalt precorrin 5a deacetylation (CODSCL5DA), EC 3.7.1.12
   Cobalt-precorrin-5a + H2O => Acetaldehyde + Cobalt-precorrin-5b + H+  (cytosol)
   Genes: cbiG

80. Cobalt precorrin 5b methyltransferase (CODSCL5BMT), EC 2.1.1.195
   S-Adenosyl-L-methionine + Cobalt-precorrin-5b => S-Adenosyl-L-homocysteine + Cobalt-precorrin 6 + H+  (cytosol)
   Genes: cbiD

81. Precorrin-6A reductase (CPC6R), EC 1.3.1.54
   Cobalt-precorrin 6 + H+ + NADPH => Cobalt-dihydro-precorrin 6 + NADP+  (cytosol)
   Genes: cbiJ

82. Cobalt precorrin 6b methyltransferase (CODSCL6BMT)
   S-Adenosyl-L-methionine + Cobalt-dihydro-precorrin 6 => S-Adenosyl-L-homocysteine + Cobalt-precorrin-7 + H+  (cytosol)
   Genes: cbiE

83. Cobalt precorrin 7 methyltransferase decarboxylase (CODSCL7MTDC)
   S-Adenosyl-L-methionine + Cobalt-precorrin-7 => S-Adenosyl-L-homocysteine + CO2 + Cobalt-precorrin-8x  (cytosol)
   Genes: cbiT

84. Cobalt precorrin 8x isomerase (CODSCL8XI), EC 5.4.99.60
   Cobalt-precorrin-8x <=> Cobyrinate  (cytosol)
   Genes: cbiC

85. Cobyrinate amidation (COBNAD)
   2 ATP + Cobyrinate + 2 L-Glutamine + 2 H2O => 2 ADP + Cob-II-yrinate-a-c-diamide + 2 L-Glutamate + 2 H+ + 2 Phosphate  (cytosol)
   Genes: cbiA

86. Cob II yrinate a c diamide reductase (COB2NDARED)
   2 Cob-II-yrinate-a-c-diamide + Reduced FMN <=> 2 Cob-I-yrinate-a-c-diamide + FMN + 2 H+  (cytosol)
   Genes: none (spontaneous)

87. Cob I yrinate a c diamide adenosyltransferase 1 (COB1NDAAT1)
   ATP + Cob-I-yrinate-a-c-diamide + H+ <=> Adenosyl-cobyrinate-a-c-diamide + Inorganic triphosphate  (cytosol)
   Genes: pduO or btuR

88. Adenosylcobyric acid synthase (ADCOBNSYN)
   Adenosyl-cobyrinate-a-c-diamide + 4 ATP + 4 L-Glutamine + 4 H2O => Adenosylcobyric-acid + 4 ADP + 4 L-Glutamate + 4 H+ + 4 Phosphate  (cytosol)
   Genes: cbiP

89. Adenosyl cobinamide phosphate synthase (ADOCBIPS)
   Adenosylcobyric-acid + D-1-Aminopropan-2-ol O-phosphate + ATP => Adenosyl cobinamide phosphate + ADP + H+ + Phosphate  (cytosol)
   Genes: cibB

90. Adenosyl cobinamide phosphate guanyltransferase (ACBIPGT), EC 2.7.7.62
   Adenosyl cobinamide phosphate + GTP + H+ => Adenosine-GDP-cobinamide + Diphosphate  (cytosol)
   Genes: cobU

91. Adenosylcobalamin phosphate synthase (ADOCBLPS)
   N1-(5-Phospho-alpha-D-ribosyl)-5,6-dimethylbenzimidazole + Adenosine-GDP-cobinamide => Adenosylcobalamin-phosphate + GMP + H+  (cytosol)
   Genes: cobS

92. Adenosylcobalamin phosphate phosphatase (ADOCBLPP)
   Adenosylcobalamin-phosphate [cytosol] + H2O [periplasm] => Adenosylcobalamin [cytosol] + Phosphate [periplasm]
   Genes: cobC

93. Cob(I)alamin adenosyltransferase (CBLAT), EC 2.5.1.17
   ATP + Cob(I)alamin + H+ <=> Adenosylcobalamin + Inorganic triphosphate  (cytosol)
   Genes: btuR or pduO or eutT

94. Cobinamide adenyltransferase (CBIAT), EC 2.5.1.17
   ATP + Cobinamide + H+ <=> Adenosyl cobinamide + Inorganic triphosphate  (cytosol)
   Genes: btuR

95. Adenosyl cobinamide kinase (ADOCBIK), EC 2.7.1.156
   Adenosyl cobinamide + ATP => Adenosyl cobinamide phosphate + ADP + H+  (cytosol)
   Genes: cobU or ycfN

96. O-Phospho-4-hydroxy-L-threonine:2-oxoglutarate aminotransferase (OHPBAT), EC 2.6.1.52
   L-Glutamate + 2-Oxo-3-hydroxy-4-phosphobutanoate <=> 2-Oxoglutarate + O-Phospho-4-hydroxy-L-threonine  (cytosol)
   Genes: serC

97. Cob I yrinate a c diamide adenosyltransferase 2 (COB1NDAAT2)
   ATP + Cob-I-yrinate-a-c-diamide + H2O => Adenosyl-cobyrinate-a-c-diamide + Phosphate + Diphosphate  (cytosol)
   Genes: eutT

98. FMN adenylyltransferase (FMNAT), EC 2.7.7.2
   ATP + FMN + H+ => FAD + Diphosphate  (cytosol)
   Genes: ribF

99. FMN reductase (FMNRx), EC 1.5.1.41, 1.5.1.42, 1.5.1.36, 1.5.1.39, 1.5.1.-
   FMN + H+ + NADH => Reduced FMN + NAD+  (cytosol)
   Genes: ubiB

100. FMN reductase (FMNRx2), EC 1.5.1.38, 1.5.1.39, 1.5.1.-
   FMN + H+ + NADPH => Reduced FMN + NADP+  (cytosol)
   Genes: (cysI and cysJ) or ubiB

101. Uroporphyrinogen decarboxylase (uroporphyrinogen III) (UPPDC1), EC 4.1.1.37
   4 H+ + Uroporphyrinogen III => 4 CO2 + Coproporphyrinogen III  (cytosol)
   Genes: hemE

102. Coproporphyrinogen oxidase (O2 required) (CPPPGO), EC 1.3.3.3
   Coproporphyrinogen III + 2 H+ + O2 => 2 CO2 + 2 H2O + Protoporphyrinogen IX  (cytosol)
   Genes: hemF

103. Protoporphyrinogen oxidase (aerobic) (PPPGO), EC 1.3.3.4
   1.5 O2 + Protoporphyrinogen IX => 3 H2O + Protoporphyrin  (cytosol)
   Genes: hemG

104. Ferrochelatase (FCLT), EC 4.99.1.1
   Fe2+ + Protoporphyrin => 2 H+ + Protoheme  (cytosol)
   Genes: hemH

105. Protoporphyrinogen oxidase (anaerobic) (PPPGO3), EC 1.3.3.4
   3 Fumarate + Protoporphyrinogen IX => Protoporphyrin + 3 Succinate  (cytosol)
   Genes: hemG

106. Oxygen Independent coproporphyrinogen-III oxidase (CPPPGO2), EC 1.3.98.3, 1.3.99.22
   2 S-Adenosyl-L-methionine + Coproporphyrinogen III => 2 CO2 + 2 5'-Deoxyadenosine + 2 L-Methionine + Protoporphyrinogen IX  (cytosol)
   Genes: hemN

107. 4-amino-2-methyl-5-phosphomethylpyrimidine synthetase (AMPMS2)
   5-amino-1-(5-phospho-D-ribosyl)imidazole + H2O + NAD+ => 4-Amino-2-methyl-5-phosphomethylpyrimidine + 2 Formate + 3 H+ + NADH  (cytosol)
   Genes: thiC

108. Phosphomethylpyrimidine kinase (PMPK), EC 2.7.4.7
   4-Amino-2-methyl-5-phosphomethylpyrimidine + ATP => 2-Methyl-4-amino-5-hydroxymethylpyrimidine diphosphate + ADP  (cytosol)
   Genes: thiD

109. 2-Methyl-4-amino-5-hydroxymethylpyrimidine diphosphatase (2MAHMP)
   2-Methyl-4-amino-5-hydroxymethylpyrimidine diphosphate + H2O => 4-Amino-2-methyl-5-phosphomethylpyrimidine + H+ + Phosphate  (cytosol)
   Genes: cof or ymfB

110. Aspartate 1-decarboxylase (ASP1DC), EC 4.1.1.15, 4.1.1.11
   L-Aspartate + H+ => Beta-Alanine + CO2  (cytosol)
   Genes: panD

111. Pantothenate synthase (PANTS), EC 6.3.2.1
   Beta-Alanine + ATP + (R)-Pantoate => AMP + H+ + (R)-Pantothenate + Diphosphate  (cytosol)
   Genes: panC

112. Pantothenate kinase (PNTK), EC 2.7.1.33
   ATP + (R)-Pantothenate => D-4'-Phosphopantothenate + ADP + H+  (cytosol)
   Genes: coaA

113. Phosphopantothenate-cysteine ligase (PPNCL2), EC 6.3.2.5
   D-4'-Phosphopantothenate + CTP + L-Cysteine => N-((R)-4-Phosphopantothenoyl)-L-cysteine + CMP + H+ + Diphosphate  (cytosol)
   Genes: dfp

114. Phosphopantothenoylcysteine decarboxylase (PPCDC), EC 4.1.1.36
   N-((R)-4-Phosphopantothenoyl)-L-cysteine + H+ => CO2 + Pantetheine 4'-phosphate  (cytosol)
   Genes: dfp

115. Pantetheine-phosphate adenylyltransferase (PTPATi), EC 2.7.7.3
   ATP + H+ + Pantetheine 4'-phosphate => Dephospho-CoA + Diphosphate  (cytosol)
   Genes: kdtB

116. Dephospho-CoA kinase (DPCOAK), EC 2.7.1.24
   ATP + Dephospho-CoA => ADP + CoA + H+  (cytosol)
   Genes: yacE

117. Triphosphoribosyl-dephospho-CoA synthase (TPRDCOAS), EC 2.4.2.52
   ATP + Dephospho-CoA => 2'-(5''-triphosphoribosyl)-3'-dephospho-CoA + Adenine  (cytosol)
   Genes: citG

118. L-aspartate oxidase (ASPO3)
   L-Aspartate + Ubiquinone-8 => H+ + Iminoaspartate + Ubiquinol-8  (cytosol)
   Genes: nadB

119. Quinolinate synthase (QULNS), EC 2.5.1.72
   Dihydroxyacetone phosphate + Iminoaspartate => 2 H2O + Phosphate + Quinolinate  (cytosol)
   Genes: nadA

120. Nicotinate-nucleotide diphosphorylase (carboxylating) (NNDPR), EC 2.4.2.19
   2 H+ + 5-Phospho-alpha-D-ribose 1-diphosphate + Quinolinate => CO2 + Nicotinate D-ribonucleotide + Diphosphate  (cytosol)
   Genes: nadC

121. Nicotinate-nucleotide dimethylbenzimidazole phosphoribosyltransferase (NNDMBRT), EC 2.4.2.21
   5,6-Dimethylbenzimidazole + Nicotinate D-ribonucleotide => N1-(5-Phospho-alpha-D-ribosyl)-5,6-dimethylbenzimidazole + H+ + Nicotinate  (cytosol)
   Genes: cobT or cobB

122. Nicotinic acid mononucleotide pyrophosphorylase (NAMNPP), EC 6.3.4.21
   ATP + H2O + Nicotinate + 5-Phospho-alpha-D-ribose 1-diphosphate => ADP + Nicotinate D-ribonucleotide + Phosphate + Diphosphate  (cytosol)
   Genes: pncB

123. L-aspartate oxidase (ASPO4)
   L-Aspartate + Menaquinone 8 => H+ + Iminoaspartate + Menaquinol 8  (cytosol)
   Genes: nadB

124. L-aspartate oxidase (ASPO5), EC 1.5.99
   L-Aspartate + Fumarate => H+ + Iminoaspartate + Succinate  (cytosol)
   Genes: nadB

125. L-aspartate oxidase (ASPO6), EC 1.4.3.16
   L-Aspartate + O2 => Hydrogen peroxide + H+ + Iminoaspartate  (cytosol)
   Genes: nadB

126. Chorismate pyruvate lyase (CHRPL), EC 4.1.3.40
   Chorismate => 4-Hydroxybenzoate + Pyruvate  (cytosol)
   Genes: ubiC

127. Biotin sulfoxide reductase (BSORx)
   D-biotin d-sulfoxide + H+ + NADH => Biotin + H2O + NAD+  (cytosol)
   Genes: bisC

128. Biotin sulfoxide reductase (BSORy), EC 1.-.-.-
   D-biotin d-sulfoxide + H+ + NADPH => Biotin + H2O + NADP+  (cytosol)
   Genes: bisC

129. 3,4-Dihydroxy-2-butanone-4-phosphate synthase (DB4PS), EC 4.1.99.12
   D-Ribulose 5-phosphate => 3,4-dihydroxy-2-butanone 4-phosphate + Formate + H+  (cytosol)
   Genes: ribB

130. Riboflavin synthase (RBFSa), EC 2.5.1.9, 2.5.1.78
   4-(1-D-Ribitylamino)-5-aminouracil + 3,4-dihydroxy-2-butanone 4-phosphate => 6,7-Dimethyl-8-(1-D-ribityl)lumazine + 2 H2O + Phosphate  (cytosol)
   Genes: ribE

131. Riboflavin synthase (RBFSb), EC 2.5.1.9
   2 6,7-Dimethyl-8-(1-D-ribityl)lumazine => 4-(1-D-Ribitylamino)-5-aminouracil + Riboflavin  (cytosol)
   Genes: ribH

132. Flavin reductase (FLVR), EC 1.5.1.41, 1.5.1.30
   H+ + NADPH + Riboflavin => NADP+ + Reduced riboflavin  (cytosol)
   Genes: (cysI and cysJ) or ubiB

133. Flavin reductase (NAD) (FLVRx), EC 1.5.1.41, 1.5.1.36
   H+ + NADH + Riboflavin => NAD+ + Reduced riboflavin  (cytosol)
   Genes: ubiB

134. Riboflavin kinase (RBFK), EC 2.7.1.26
   ATP + Riboflavin => ADP + FMN + H+  (cytosol)
   Genes: ribF

135. DMB synthase (DMBZIDS)
   Riboflavin => 5,6-Dimethylbenzimidazole  (cytosol)
   Genes: cobT

136. 1-Deoxy-D-xylulose kinase (DXYLK), EC 2.7.1
   ATP + 1-deoxy-D-xylulose => ADP + 1-deoxy-D-xylulose 5-phosphate + H+  (cytosol)
   Genes: xylB

137. Erythrose 4-phosphate dehydrogenase (E4PD), EC 1.2.1.72
   D-Erythrose 4-phosphate + H2O + NAD+ => 4-Phospho-D-erythronate + 2 H+ + NADH  (cytosol)
   Genes: epd

138. Erythronate 4-phosphate (4per) dehydrogenase (PERD), EC 1.1.1.290
   4-Phospho-D-erythronate + NAD+ <=> H+ + NADH + 2-Oxo-3-hydroxy-4-phosphobutanoate  (cytosol)
   Genes: pdxB

139. FAD reductase (FADRx_copy1), EC 1.5.1.37, 1.5.1.36, 1.5.1.45
   FAD + H+ + NADH => FADH2 + NAD+  (cytosol)
   Genes: ubiB

140. FAD reductase (FADRx2), EC 1.5.1.45, 1.5.1.30
   FAD + H+ + NADPH => FADH2 + NADP+  (cytosol)
   Genes: cysI and cysJ

141. Fe(III) reduction (FE3Ri)
   FADH2 + 2 Iron (Fe3+) => FAD + 2 Fe2+ + 2 H+  (cytosol)
   Genes: ubiB

142. GDP diphosphokinase (GDPDPK), EC 2.7.6.5
   ATP + GDP => AMP + H+ + Guanosine 3',5'-bis(diphosphate)  (cytosol)
   Genes: relA or spoT

143. Guanosine-3',5'-bis(diphosphate) 3'-diphosphatase (PPGPPDP), EC 3.1.7.2
   H2O + Guanosine 3',5'-bis(diphosphate) => GDP + Diphosphate  (cytosol)
   Genes: spoT

144. Glutathione hydralase (periplasmic) (GTHRDHpp), EC 3.4.19.13
   Reduced glutathione + H2O => Cys Gly + L-Glutamate  (periplasm)
   Genes: ggt

145. GTP cyclohydrolase I (GTPCI), EC 3.5.4.16
   GTP + H2O => 2-Amino-4-hydroxy-6-(erythro-1,2,3-trihydroxypropyl)dihydropteridine triphosphate + Formate + H+  (cytosol)
   Genes: folE

146. Dihydroneopterin triphosphate pyrophosphatase (DNTPPA), EC 3.6.1.67
   2-Amino-4-hydroxy-6-(erythro-1,2,3-trihydroxypropyl)dihydropteridine triphosphate + H2O => Dihydroneopterin monophosphate + H+ + Diphosphate  (cytosol)
   Genes: ntpA or mutT

147. Dihydroneopterin monophosphate dephosphorylase (DNMPPA), EC 3.6.1.-
   Dihydroneopterin monophosphate + H2O => Dihydroneopterin + Phosphate  (cytosol)

148. Dihydroneopterin aldolase reversible (DHNPA2r), EC 4.1.2.25
   Dihydroneopterin => 6-hydroxymethyl dihydropterin + Glycolaldehyde  (cytosol)
   Genes: folB

149. 6-hydroxymethyl-dihydropterin pyrophosphokinase (HPPK2), EC 2.7.6.3
   6-hydroxymethyl dihydropterin + ATP => 6-hydroxymethyl-dihydropterin pyrophosphate + AMP + H+  (cytosol)
   Genes: folK

150. GTP cyclohydrolase II (25drapp) (GTPCII2), EC 3.5.4.25
   GTP + 3 H2O => 2,5-Diamino-6-(ribosylamino)-4-(3H)-pyrimidinone 5'-phosphate + Formate + 2 H+ + Diphosphate  (cytosol)
   Genes: ribA

151. Diaminohydroxyphosphoribosylaminopryrimidine deaminase (25drapp) (DHPPDA2), EC 3.5.4.26
   2,5-Diamino-6-(ribosylamino)-4-(3H)-pyrimidinone 5'-phosphate + H2O + H+ => 5-Amino-6-(5'-phosphoribosylamino)uracil + Ammonium  (cytosol)
   Genes: ribD

152. 5-amino-6-(5-phosphoribosylamino)uracil reductase (APRAUR), EC 1.1.1.193
   5-Amino-6-(5'-phosphoribosylamino)uracil + H+ + NADPH => 5-Amino-6-(5'-phosphoribitylamino)uracil + NADP+  (cytosol)
   Genes: ribD

153. Pyrimidine phosphatase (PMDPHT), EC 3.1.3.104, 3.1.3.-
   5-Amino-6-(5'-phosphoribitylamino)uracil + H2O => 4-(1-D-Ribitylamino)-5-aminouracil + Phosphate  (cytosol)

154. GTP diphosphokinase (GTPDPK), EC 2.7.6.5
   ATP + GTP => AMP + Guanosine 3'-diphosphate 5'-triphosphate + H+  (cytosol)
   Genes: relA

155. Guanosine-5'-triphosphate,3'-diphosphate diphosphatase (GTPDPDP), EC 3.6.1.40, 3.6.1.11
   Guanosine 3'-diphosphate 5'-triphosphate + H2O => H+ + Phosphate + Guanosine 3',5'-bis(diphosphate)  (cytosol)
   Genes: gppA

156. Hydroxymethylpyrimidine kinase (ATP) (HMPK1), EC 2.7.1.49
   4-Amino-5-hydroxymethyl-2-methylpyrimidine + ATP => 4-Amino-2-methyl-5-phosphomethylpyrimidine + ADP + H+  (cytosol)
   Genes: thiD or pdxK

157. Isochorismate synthase (ICHORS_copy1), EC 5.4.4.2
   Chorismate <=> Isochorismate  (cytosol)
   Genes: menF

158. Isochorismatase (ICHORT), EC 3.3.2.1
   H2O + Isochorismate => 2,3-Dihydro-2,3-dihydroxybenzoate + Pyruvate  (cytosol)
   Genes: entB

159. 2,3-dihydro-2,3-dihydroxybenzoate dehydrogenase (DHBD), EC 1.3.1.28
   2,3-Dihydro-2,3-dihydroxybenzoate + NAD+ => 2,3-Dihydroxybenzoate + H+ + NADH  (cytosol)
   Genes: entA

160. 2,3-dihydroxybenzoate adenylate synthase (DHBS), EC 2.7.7.58
   2,3-Dihydroxybenzoate + ATP + H+ => (2,3-Dihydroxybenzoyl)adenylate + Diphosphate  (cytosol)
   Genes: entE

161. Enterochelin synthase (ENTCS)
   3 (2,3-Dihydroxybenzoyl)adenylate + 3 L-seryl-AMP => 6 AMP + Enterochelin + 9 H+  (cytosol)
   Genes: entD

162. Isochorismate synthase (ICHORS_copy2), EC 5.4.4.2
   Chorismate => Isochorismate  (cytosol)
   Genes: entC or menF

163. Hydroxyethylthiazole kinase (HETZK), EC 2.7.1.50
   4-Methyl-5-(2-hydroxyethyl)-thiazole + ATP => 4-Methyl-5-(2-phosphoethyl)-thiazole + ADP + H+  (cytosol)
   Genes: thiM

164. NAD kinase (NADK), EC 2.7.1.23
   ATP + NAD+ => ADP + H+ + NADP+  (cytosol)
   Genes: yfjB

165. NAD nucleosidase (NADN), EC 3.5.1.-, 3.2.2.5, 3.2.2.6
   H2O + NAD+ => ADPribose + H+ + Nicotinamide  (cytosol)

166. Nicotinamidase (NNAM), EC 3.5.1.19
   H2O + Nicotinamide => Nicotinate + Ammonium  (cytosol)
   Genes: pncA

167. NADP phosphatase (NADPPPS), EC 3.1.3.2, 3.1.3.-, 3.1.3.1
   H2O + NADP+ => NAD+ + Phosphate  (cytosol)

168. NAD synthase (nh3) (NADS1), EC 6.3.5.1, 6.3.1.5
   ATP + Deamino-NAD+ + Ammonium => AMP + H+ + NAD+ + Diphosphate  (cytosol)
   Genes: nadE

169. 3-methyl-2-oxobutanoate hydroxymethyltransferase (MOHMT), EC 2.1.2.11
   3-Methyl-2-oxobutanoate + H2O + 5,10-Methylenetetrahydrofolate => 2-Dehydropantoate + 5,6,7,8-Tetrahydrofolate  (cytosol)
   Genes: panB

170. 2-dehydropantoate 2-reductase (DPR), EC 1.1.1.169
   2-Dehydropantoate + H+ + NADPH => NADP+ + (R)-Pantoate  (cytosol)
   Genes: ilvC or apbA or STM2573

171. NAD diphosphatase (NADDP), EC 3.6.1.22, 3.6.1.9
   H2O + NAD+ => AMP + 2 H+ + NMN  (cytosol)
   Genes: lig or yjaD

172. Nicotinamide-nucleotide adenylyltransferase (NMNAT), EC 2.7.7.18, 2.7.7.1
   ATP + H+ + NMN => NAD+ + Diphosphate  (cytosol)
   Genes: nadD or nadR

173. Nicotinamide-nucleotide amidase (NMNDA), EC 3.5.1.42
   H2O + NMN => Ammonium + Nicotinate D-ribonucleotide  (cytosol)

174. NMN nucleosidase (NMNN), EC 3.2.2.14
   H2O + NMN => H+ + Nicotinamide + Alpha-D-Ribose 5-phosphate  (cytosol)

175. Thiamine kinase (TMK), EC 2.7.1.89
   ATP + Thiamin => ADP + H+ + Thiamin monophosphate  (cytosol)
   Genes: ycfN

176. L threonine kinase (LTHRK), EC 2.7.1.177
   ATP + L-Threonine => ADP + H+ + L-Threonine O-3-phosphate  (cytosol)
   Genes: pduX

177. L threonine phosphate decarboxylase (THRPDC), EC 4.1.1.81
   H+ + L-Threonine O-3-phosphate => D-1-Aminopropan-2-ol O-phosphate + CO2  (cytosol)
   Genes: cobD

178. 1 amino 2 propanol kinase (APPK)
   R-1-Amino-2-propanol + ATP => ADP + D-1-Aminopropan-2-ol O-phosphate  (cytosol)

179. 4-Hydroxy-L-threonine kinase (4HTHRK), EC 2.7.1
   4-Hydroxy-L-threonine + ATP => ADP + H+ + O-Phospho-4-hydroxy-L-threonine  (cytosol)
   Genes: thrB

180. 2 3 dihydroxybenzoylserine hydrolase (DHBSH_1)
   2,3-dihydroxybenzoylserine + H2O => 2,3-Dihydroxybenzoate + H+ + L-Serine  (cytosol)

181. (L-seryl)adenylate synthase (SERASr)
   ATP + H+ + L-Serine <=> Diphosphate + L-seryl-AMP  (cytosol)
   Genes: entF

182. Nmn hydrolysis (NMNR), EC 3.1.3.5, 3.1.3.-
   H2O + NMN => Phosphate + N Ribosylnicotinamide  (extracellular space)
   Genes: ptpS

183. Ribosylnicotinamide kinase (RNMK), EC 2.7.1.22
   ATP + N Ribosylnicotinamide => ADP + H+ + NMN  (cytosol)
   Genes: nadR